One subsystem of Gautam2020-Metabolic network of Thermotoga sp. Strain RQ7 (BioModels BIOMD0000001092), a genome-scale metabolic model of Thermotoga sp. RQ7: 7 reactions and 8 genes.
The model assigns no subsystems; reactions are grouped by the KEGG pathway of their KEGG reaction, so a group may be only a fragment of its pathway.

1. Beta-glucosidase, EC 3.2.1.21, 3.2.1.74
   H2O + Cellobiose -> 2 D_Glucose  (cytosol)
   Genes: TRQ7_RS04760 or TRQ7_RS04525

2. Cellobiose phosphorylase, EC 2.4.1.20
   Phosphate + Cellobiose <-> D-Glucose 1-phosphate + D_Glucose  (cytosol)
   Genes: TRQ7_RS05255

3. Glucose-1-phosphate adenylyltransferase, EC 2.7.7.27
   ATP + D-Glucose 1-phosphate + H -> ADPglucose + Diphosphate  (cytosol)
   Genes: TRQ7_RS03635 or TRQ7_RS03640

4. UTP-glucose-1-phosphate uridylyltransferase (irreversible)/glucose-1-phosphate thymidylyltransferase, EC 2.7.7.9, 2.7.7.64
   D-Glucose 1-phosphate + H + UTP <-> Diphosphate + UDPglucose  (cytosol)
   Genes: TRQ7_RS00325

5. UDPglucose 6-dehydrogenase, EC 1.1.1.22
   H2O + 2 NAD + UDPglucose -> 3 H + 2 NADH; Nicotinamide adenine dinucleotide - reduced + UDP-D-glucuronate  (cytosol)
   Genes: TRQ7_RS01575

6. Alpha glucosidase, EC 3.2.1.20
   H2O + Maltose -> 2 D_Glucose  (cytosol)
   Genes: TRQ7_RS05150

7. Alpha,alpha-trehalase, EC 3.2.1.28
   H2O + Trehalose -> 2 D_Glucose  (cytosol)

Genes: TRQ7_RS03635, TRQ7_RS03640, TRQ7_RS00325, TRQ7_RS01575, TRQ7_RS04760, TRQ7_RS04525, TRQ7_RS05255, TRQ7_RS05150

Subsystem: Starch and sucrose metabolism